One subsystem of OptFlux repository model iRR1083, a genome-scale metabolic model of Salmonella enterica subsp. enterica serovar Typhimurium str. LT2: 5 reactions and 15 genes.

- Ethanol + NAD+ <=> Acetaldehyde + H + Nicotinamide adenine dinucleotide reduced in the cytosol. alcohol dehydrogenase ethanol NAD (EC 1.1.1.1), encoded by adhE [STM1749] or eutG [STM2461] or adhP [STM1567].
- Acetaldehyde + CoA + NAD+ <=> Acetyl CoA + H + Nicotinamide adenine dinucleotide reduced in the cytosol. acetaldehyde dehydrogenase acetylating (EC 1.2.1.10), encoded by adhE [STM1749] or eutE [STM2463].
- Acetaldehyde + H2O + NADP+ => Acetate + 2 H + Nicotinamide adenine dinucleotide phosphate reduced in the cytosol. aldehyde dehydrogenase acetaldehyde NADP (EC 1.2.1.4), encoded by aldB [STM3680].
- CoA + Pyruvate => Acetyl CoA + Formate in the cytosol. pyruvate formate lyase, encoded by (pflF [STM0843] and pflE [STM0844]) or (pflA [STM0970] and pflB [STM0973]) or (pflD [STM4114] and pflC [STM4115]) or tdcE [STM3241].
- CoA + flavodoxin oxidized + H + Pyruvate => Acetyl CoA + CO2 + flavodoxin reduced in the cytosol. pyruvate flavodoxin oxidoreducatse (EC 1.2.7.-, 1.2.7.1), encoded by (fldA [STM0694] and nifJ [STM1651]) or (fldB [STM3045] and nifJ [STM1651]).

Subsystem: Pyruvate Metabolism